Organism: Saccharomyces cerevisiae S288C
Source: CYC2008 curated catalogue

Subunits:
- RNR1
- RNR2
- RNR4

Method: Reconstituted Complex
References: PMID 10716984

Complex: ribonucleoside-diphosphate reductase complex